ArsR regulon
Mycobacterium sp. JLS, RegPrecise 3

Biological process: Arsenic resistance
Effector: Arsenite; Arsenate
Regulator family: ArsR
Regulator locus tag: Mjls_1441
Regulog: ArsR - Mycobacteriaceae
Regulator type: Transcription factor
Regulation mode: repressor
Size: 6 genes in 2 operons
Method: comparative genomics reconstruction; positions are relative to the first gene's start codon

Regulated operons:
Operon arsR-arsB
  Sites: CATTGATCAACGTCAATA at -25 (score 5.4); TATCGATGTATGTCGAAT at -9 (score 4.9)
  arsR (Mjls_4906): Arsenic resistance transcriptional regulator ArsR, ArsR family
  arsB (Mjls_4905): Arsenite efflux membrane protein
Operon arsR-arsB-arsC-arsC
  Sites: TATCGATAACTGTCAATA at -25 (score 5.7); TATCGATGTATGTCGAAA at -9 (score 5.5)
  arsR (Mjls_1441): Arsenic resistance transcriptional regulator ArsR, ArsR family
  arsB (Mjls_1442): Arsenite efflux membrane protein
  arsC (Mjls_1443): Arsenate reductase (EC 1.20.4.1)
  arsC (Mjls_1444): Arsenate reductase (EC 1.20.4.1)
